Resveratrol (part 2 of 2)
organism not stated, Comparative Toxicogenomics Database, MeSH D000077185

- Resveratrol inhibits the reaction [IL1B protein results in decreased expression of SCX protein] (PMID 22936809)
- Resveratrol inhibits the reaction [IL1B protein results in decreased expression of SIRT1 protein] (PMID 22936809)
- Resveratrol inhibits the reaction [IL1B protein results in decreased expression of SOX9 protein] (PMID 19889203, 24962570)
- Resveratrol inhibits the reaction [IL1B protein results in decreased expression of TNMD protein] (PMID 22936809)
- Resveratrol inhibits the reaction [IL1B protein results in increased acetylation of RELA protein] (PMID 22936809)
- Resveratrol inhibits the reaction [IL1B protein results in increased degradation of and results in increased ubiquitination of NFKBIA protein] (PMID 19889203)
- Resveratrol inhibits the reaction [IL1B protein results in increased degradation of NFKBIA protein] (PMID 18606398)
- Resveratrol inhibits the reaction [IL1B protein results in increased expression of IL1B mRNA] (PMID 24758933, 24758933)
- Resveratrol inhibits the reaction [IL1B protein results in increased expression of MAPK1 protein modified form] (PMID 19375465)
- Resveratrol inhibits the reaction [IL1B protein results in increased expression of MMP13 protein] (PMID 22936809)
- Resveratrol inhibits the reaction [IL1B protein results in increased expression of MMP1 protein] (PMID 22936809)
- Resveratrol inhibits the reaction [IL1B protein results in increased expression of MMP3 protein] (PMID 18606398)
- Resveratrol inhibits the reaction [IL1B protein results in increased expression of MMP9 protein] (PMID 18606398, 22936809)
- Resveratrol inhibits the reaction [IL1B protein results in increased expression of MYD88 mRNA] (PMID 24758933)
- Resveratrol inhibits the reaction [IL1B protein results in increased expression of MYD88 protein] (PMID 24758933)
- Resveratrol inhibits the reaction [IL1B protein results in increased expression of NFKB1 mRNA] (PMID 24758933)
- Resveratrol inhibits the reaction [IL1B protein results in increased expression of PLA2G2A mRNA] (PMID 19375465)
- Resveratrol inhibits the reaction [IL1B protein results in increased expression of PTGS2 protein] (PMID 18606398, 22936809)
- Resveratrol inhibits the reaction [IL1B protein results in increased expression of TLR4 mRNA] (PMID 24758933)
- Resveratrol inhibits the reaction [IL1B protein results in increased expression of TLR4 protein] (PMID 24758933)
- Resveratrol inhibits the reaction [IL1B protein results in increased expression of TRAF6 mRNA] (PMID 24758933)
- Resveratrol inhibits the reaction [IL1B protein results in increased expression of TRAF6 protein] (PMID 24758933)
- Resveratrol inhibits the reaction [IL1B protein results in increased expression of VEGFA protein] (PMID 18606398)
- Resveratrol inhibits the reaction [IL1B protein results in increased phosphorylation of and results in increased acetylation of RELA protein] (PMID 24962570)
- Resveratrol inhibits the reaction [IL1B protein results in increased phosphorylation of and results in increased activity of RELA protein] (PMID 18606398, 22936809)
- Resveratrol inhibits the reaction [IL1B protein results in increased phosphorylation of SRC protein] (PMID 22936809)
- Resveratrol inhibits the reaction [IL1B protein results in increased secretion of TNF protein] (PMID 24758933)
- Resveratrol inhibits the reaction [TNF protein results in increased expression of IL1B mRNA] (PMID 20943792, 23328930)
- Resveratrol inhibits the reaction [TNF protein results in increased expression of IL1B protein] (PMID 23328930)
- Resveratrol inhibits the reaction [TNF protein results in increased secretion of IL1B protein] (PMID 23328930)
- Resveratrol promotes the reaction [Curcumin results in decreased susceptibility to IL1B protein] (PMID 19889203)
- Resveratrol promotes the reaction [IL1B protein results in increased phosphorylation of NFKBIA protein] (PMID 18606398)
- [Resveratrol results in decreased activity of SIRT1 protein] inhibits the reaction [IL1B protein results in increased expression of MMP9] (PMID 24429678)
- [Resveratrol results in decreased activity of SIRT1 protein] which results in decreased susceptibility to IL1B protein (PMID 24429678)
- [Resveratrol results in decreased activity of TLR4 protein] which results in decreased susceptibility to IL1B protein (PMID 24758933)
- TLR4 protein affects the reaction [Resveratrol inhibits the reaction [IL1B protein affects the localization of RELA protein]] (PMID 24758933)
- TLR4 protein affects the reaction [Resveratrol inhibits the reaction [IL1B protein results in increased expression of NFKB1 mRNA]] (PMID 24758933)
- TLR4 protein affects the reaction [Resveratrol results in decreased susceptibility to IL1B protein] (PMID 24758933)
- Resveratrol inhibits the reaction [IL6 protein results in increased expression of SOCS3 mRNA] (PMID 23782265)
- Resveratrol inhibits the reaction [IL6 protein results in increased expression of SOCS3 protein] (PMID 23782265)
- Resveratrol inhibits the reaction [IL6 protein results in increased phosphorylation of and results in increased activity of STAT3 protein] (PMID 23782265)
- Resveratrol inhibits the reaction [TNF protein results in increased expression of IL6 mRNA] (PMID 20943792)
- Resveratrol inhibits the reaction [TNF protein results in increased secretion of IL6 protein] (PMID 18549505, 20943792)
- Resveratrol promotes the reaction [Colforsin inhibits the reaction [IL6 protein results in increased phosphorylation of and results in increased activity of STAT3 protein]] (PMID 23782265)
- INS protein affects the susceptibility to Resveratrol (PMID 20828608)
- [Resveratrol co-treated with INS protein] results in decreased abundance of Glucose (PMID 20828608)
- [Resveratrol co-treated with INS protein] results in decreased abundance of Superoxides (PMID 20828608)
- [Resveratrol co-treated with INS protein] results in decreased expression of NOS2 (PMID 20828608)
- [Resveratrol co-treated with INS protein] results in decreased susceptibility to Streptozocin (PMID 20828608)
- Resveratrol inhibits the reaction [Dietary Carbohydrates results in decreased susceptibility to INS protein] (PMID 23872130)
- Resveratrol inhibits the reaction [INS protein results in increased abundance of Glycogen] (PMID 18555852)
- Resveratrol inhibits the reaction [INS protein results in increased activity of MTOR protein] (PMID 20851890)
- Resveratrol inhibits the reaction [INS protein results in increased phosphorylation of IRS1 protein] (PMID 21945106)
- Resveratrol inhibits the reaction [INS protein results in increased uptake of Glucose] (PMID 18555852)
- Resveratrol inhibits the reaction [Plant Preparations results in decreased susceptibility to INS protein] (PMID 23872130)
- Resveratrol promotes the reaction [INS protein results in increased uptake of Glucose] (PMID 22569348)
- Resveratrol inhibits the reaction [TNF protein results in increased phosphorylation of IRS1 protein] (PMID 20943792)
- JUN protein affects the susceptibility to Resveratrol (PMID 24753227)
- Resveratrol inhibits the reaction [JUN protein results in increased expression of PTGS2 mRNA] (PMID 10668496, 9705326)
- Resveratrol inhibits the reaction [TNF protein results in increased phosphorylation of JUN protein] (PMID 20943792)
- Resveratrol promotes the reaction [JUN protein results in increased expression of KL mRNA] (PMID 24911970)
- Resveratrol affects the reaction [geranylgeranylacetone results in increased expression of KCNA5 protein] (PMID 21232033)
- Resveratrol inhibits the reaction [Arsenic Trioxide results in decreased expression of KCNH2 protein] (PMID 25107562)
- Resveratrol inhibits the reaction [Glucose results in increased expression of KDR mRNA] (PMID 22983702)
- Resveratrol promotes the reaction [TNFSF10 protein results in decreased expression of KDR protein] (PMID 21209944)
- TNFSF10 protein promotes the reaction [Resveratrol results in decreased expression of KDR protein] (PMID 21209944)
- KEAP1 protein inhibits the reaction [Resveratrol results in decreased activity of TNF protein] (PMID 20418481)
- KEAP1 protein inhibits the reaction [Resveratrol results in increased expression of NQO1 mRNA] (PMID 20418481)
- [KEAP1 protein results in decreased activity of NFE2L2 protein] which results in decreased susceptibility to Resveratrol (PMID 20418481)
- KEAP1 protein results in decreased susceptibility to Resveratrol (PMID 20418481)
- MAP2K6 protein mutant form results in decreased susceptibility to [Pemetrexed co-treated with Resveratrol] (PMID 23912706)
- MAP3K5 protein promotes the reaction [Resveratrol results in increased activity of MAPK8 protein] (PMID 15217905)
- MAP3K5 protein results in increased susceptibility to Resveratrol (PMID 15217905)
- PD168393 inhibits the reaction [[Resveratrol co-treated with TNF protein] results in increased phosphorylation of MAPK1 protein] (PMID 23527233)
- [Resveratrol co-treated with TNF protein] results in increased phosphorylation of MAPK1 protein (PMID 23527233)
- Resveratrol inhibits the reaction [Cadmium results in increased phosphorylation of MAPK1 protein] (PMID 26146868)
- PD168393 inhibits the reaction [[Resveratrol co-treated with TNF protein] results in increased phosphorylation of MAPK3 protein] (PMID 23527233)
- [Resveratrol co-treated with TNF protein] results in increased phosphorylation of MAPK3 protein (PMID 23527233)
- Resveratrol inhibits the reaction [Cadmium results in increased phosphorylation of MAPK3 protein] (PMID 26146868)
- Resveratrol inhibits the reaction [MAPK3 protein results in increased expression of PTGS2 mRNA] (PMID 9705326)
- MAPK8 protein affects the susceptibility to Resveratrol (PMID 15217905)
- [Resveratrol results in increased expression of MIR663A mRNA] which results in decreased expression of TGFB1 mRNA (PMID 20637737)
- Resveratrol promotes the reaction [TNFSF10 protein results in decreased expression of MKI67 protein] (PMID 21209944)
- TNFSF10 protein promotes the reaction [Resveratrol results in decreased expression of MKI67 protein] (PMID 21209944)
- TNFSF10 protein promotes the reaction [Resveratrol results in decreased expression of MMP2 protein] (PMID 21209944)
- [NOC 18 results in increased abundance of Nitric Oxide] inhibits the reaction [Resveratrol inhibits the reaction [Nitric Oxide results in increased expression of MMP3]] (PMID 24840287)
- Resveratrol inhibits the reaction [Nitric Oxide results in increased expression of MMP3] (PMID 24840287)
- Resveratrol inhibits the reaction [[Oxygen deficiency co-treated with Glucose deficiency] results in increased expression of MMP3] (PMID 24840287)
- Resveratrol inhibits the reaction [TNF protein results in increased expression of MMP3 mRNA] (PMID 23328930)
- Resveratrol inhibits the reaction [TNF protein results in increased expression of MMP3 protein] (PMID 23328930)
- Resveratrol inhibits the reaction [TNF protein results in increased secretion of MMP3 protein] (PMID 23328930)
- Resveratrol inhibits the reaction [RELA protein binds to MMP9 promoter] (PMID 24894401)
- Resveratrol inhibits the reaction [Tetradecanoylphorbol Acetate results in increased activity of MMP9 protein] (PMID 14661062)
- Resveratrol inhibits the reaction [Tetradecanoylphorbol Acetate results in increased expression of MMP9 mRNA] (PMID 14661062)
- Resveratrol inhibits the reaction [TNF protein results in increased expression of MMP9] (PMID 17988825)
- TNFSF10 protein promotes the reaction [Resveratrol results in decreased expression of MMP9 protein] (PMID 21209944)
- [Resveratrol co-treated with Quercetin co-treated with Catechin co-treated with Gefitinib] results in decreased activity of MTOR protein (PMID 23061908)
- [Resveratrol co-treated with Quercetin co-treated with Catechin] results in decreased activity of MTOR protein (PMID 23061908)
- Resveratrol inhibits the reaction [NCOA6 protein binds to PPARG protein] (PMID 30920877)
- [Resveratrol promotes the reaction [SIRT1 protein binds to RUNX2 protein]] which results in decreased activity of NCOR1 protein (PMID 22539994)
- [Resveratrol results in decreased acetylation of RUNX2 protein] which affects the activity of NCOR1 protein (PMID 22539994)
- [Resveratrol results in increased activity of SIRT1 protein] which affects the activity of NCOR1 protein (PMID 22539994)
- NFE2L2 protein affects the reaction [Resveratrol results in decreased activity of TNF protein] (PMID 20418481)
- Resveratrol inhibits the reaction [Glucose results in increased expression of NFE2L2 protein] (PMID 23767859)
- [Resveratrol co-treated with TNF protein] affects the localization of NFKB1 protein (PMID 12716675)
- [Resveratrol co-treated with TNF protein] affects the localization of NFKBIA protein (PMID 12716675)
- [Resveratrol co-treated with TNF protein] results in increased phosphorylation of NFKBIA protein (PMID 12716675)
- Resveratrol inhibits the reaction [TNF protein results in increased degradation of NFKBIA protein] (PMID 10910059)
- Resveratrol inhibits the reaction [TNF protein results in increased expression of NFKBIA mRNA] (PMID 10910059)
- Resveratrol inhibits the reaction [Lipopolysaccharides results in increased expression of NOS2 mRNA] (PMID 21612158)
- Resveratrol inhibits the reaction [[Oxygen deficiency co-treated with Glucose deficiency] results in increased expression of NOS2 protein] (PMID 24840287)
- Resveratrol promotes the reaction [TNFSF10 protein results in decreased expression of PCNA protein] (PMID 21209944)
- TNFSF10 protein promotes the reaction [Resveratrol results in decreased expression of PCNA protein] (PMID 21209944)
- Resveratrol binds to and results in decreased activity of PDE4D protein (PMID 23871879)
- [Resveratrol results in decreased abundance of Reactive Oxygen Species] which results in decreased susceptibility to PGF protein (PMID 19571580)
- Resveratrol inhibits the reaction [pirinixic acid binds to PPARA protein] (PMID 24796862)
- Resveratrol inhibits the reaction [Rosiglitazone binds to PPARG protein] (PMID 24796862)
- Resveratrol inhibits the reaction [TNF protein results in decreased activity of and results in decreased expression of PPARG protein] (PMID 20943792)
- [Resveratrol promotes the reaction [SIRT1 protein binds to RUNX2 protein]] inhibits the reaction [Niacinamide results in increased expression of PPARG] (PMID 22539994)
- [Resveratrol results in decreased acetylation of RUNX2 protein] inhibits the reaction [Niacinamide results in increased expression of PPARG] (PMID 22539994)
- [Resveratrol results in increased activity of SIRT1 protein] which results in decreased activity of PPARG protein (PMID 22539994)
- Resveratrol results in decreased activity of [PRKAA1 protein binds to PRKAB2 protein binds to PRKAG1 protein] (PMID 22898769)
- PRKAA2 protein affects the reaction [Resveratrol results in increased expression of SOD2 mRNA] (PMID 25065674)
- PRKAA2 protein affects the susceptibility to Resveratrol (PMID 25065674)
- Resveratrol results in decreased activity of [PRKAA2 protein binds to PRKAB2 protein binds to PRKAG1 protein] (PMID 22898769)
- Resveratrol inhibits the reaction [PRKCA protein results in increased expression of PTGS2 mRNA] (PMID 9705326)
- [bicalutamide co-treated with Resveratrol] results in increased expression of PTEN mRNA (PMID 20729295)
- Dihydrotestosterone inhibits the reaction [Resveratrol results in increased expression of PTEN mRNA] (PMID 20729295)
- PTEN protein mutant form results in decreased susceptibility to Resveratrol (PMID 21179458)
- PTEN protein results in increased susceptibility to Resveratrol (PMID 21179458)
- [Resveratrol results in decreased activity of PTGS1 protein] which results in decreased susceptibility to Calcitriol (PMID 11455568)
- [Resveratrol co-treated with TNF protein] affects the localization of RELA protein (PMID 12716675)
- Resveratrol inhibits the reaction [Glucose results in increased acetylation of RELA protein] (PMID 24894401)
- Resveratrol inhibits the reaction [TNF protein affects the localization of RELA protein] (PMID 18549505)
- Resveratrol inhibits the reaction [TNF protein results in increased phosphorylation of RELA protein] (PMID 23527233)
- Resveratrol affects the localization of [SREBF2 protein binds to SCAP protein] (PMID 22153697)
- [Resveratrol affects the localization of [SREBF2 protein binds to SCAP protein]] which results in increased cleavage of SREBF2 protein (PMID 22153697)
- Resveratrol binds to and results in increased activity of SIRT1 protein (PMID 17885668, 18192211)
- SIRT1 protein affects the reaction [Resveratrol inhibits the reaction [TGFB1 protein results in increased acetylation of SMAD3 protein]] (PMID 20651248)
- SIRT1 protein affects the susceptibility to Resveratrol (PMID 22539994)
- Resveratrol inhibits the reaction [TGFB1 protein results in increased acetylation of SMAD3 protein] (PMID 20651248)
- Resveratrol inhibits the reaction [VEGFA protein results in increased activity of SRC protein] (PMID 14573751)
- TBK1 protein affects the susceptibility to Resveratrol (PMID 21612158)
- Fulvestrant inhibits the reaction [Resveratrol results in increased expression of TGFA mRNA] (PMID 12594813)
- Resveratrol inhibits the reaction [Tetradecanoylphorbol Acetate results in increased expression of TGFB1 mRNA] (PMID 10370867)
- Resveratrol inhibits the reaction [[TGFB1 protein co-treated with cobaltous chloride] results in increased expression of VEGFA mRNA] (PMID 24729934)
- Resveratrol inhibits the reaction [[TGFB1 protein co-treated with cobaltous chloride] results in increased secretion of VEGFA protein] (PMID 24729934)
- TICAM1 protein affects the susceptibility to Resveratrol (PMID 21612158)
- 6-chloro-2,3,4,9-tetrahydro-1H-carbazole-1-carboxamide inhibits the reaction [Resveratrol results in decreased susceptibility to TNF protein] (PMID 22447223)
- Resveratrol inhibits the reaction [Lipopolysaccharides results in increased expression of TNF mRNA] (PMID 21612158)
- Resveratrol inhibits the reaction [TNF protein results in increased secretion of Dinoprostone] (PMID 18549505)
- TNF protein affects the susceptibility to Resveratrol (PMID 19478208)
- Resveratrol promotes the reaction [TNFSF10 protein results in increased expression of TNFRSF10A protein] (PMID 21209944)
- TNFSF10 protein promotes the reaction [Resveratrol results in increased expression of TNFRSF10A protein] (PMID 21209944)
- Resveratrol promotes the reaction [TNFSF10 protein results in increased expression of TNFRSF10B protein] (PMID 21209944)
- TNFSF10 protein promotes the reaction [Resveratrol results in increased expression of TNFRSF10B protein] (PMID 21209944)
- [Resveratrol results in decreased ubiquitination of TP53 protein] which results in increased expression of TP53 protein (PMID 24998844)
- Resveratrol inhibits the reaction [TYR protein results in increased abundance of Hydrogen Peroxide] (PMID 15885091)
- Resveratrol inhibits the reaction [VEGFA protein results in increased abundance of Peroxides] (PMID 14573751)

Effects on cell and tissue processes:
- Resveratrol inhibits the reaction [[Oxygen deficiency co-treated with Glucose deficiency] affects activation of cysteine-type endopeptidase activity], in Brain, Neurons, Cells, Cultured (PMID 24840287)
- [Resveratrol co-treated with ABCC8 protein] results in increased apoptotic DNA fragmentation, in HEK293 Cells (PMID 17138562)
- G3BP1 affects the reaction [Resveratrol results in increased apoptotic process] (PMID 24998844)
- [Resveratrol co-treated with ABCC8 protein] results in increased apoptotic process, in HEK293 Cells (PMID 17138562)
- Resveratrol results in increased apoptotic process (PMID 24998844)
- Resveratrol affects cell cycle, in Neuroglia, Cell Line, Tumor (PMID 16685452)
- Resveratrol inhibits the reaction [Cadmium results in decreased cell population proliferation] (PMID 26146868)
- Resveratrol inhibits the reaction [Glucose results in increased cell population proliferation], in Mesangial Cells, Cells, Cultured (PMID 23767859)
- Resveratrol analog results in increased cell redox homeostasis (PMID 27159630)
- [Resveratrol analog results in increased cell redox homeostasis] which results in decreased abundance of 1,1-diphenyl-2-picrylhydrazyl (PMID 27159630)
- [Resveratrol analog results in increased cell redox homeostasis] which results in decreased abundance of perhydroxyl radical (PMID 27159630)
- Resveratrol results in increased cell redox homeostasis (PMID 27159630)
- [Resveratrol results in increased cell redox homeostasis] which results in decreased abundance of 1,1-diphenyl-2-picrylhydrazyl (PMID 27159630)
- [Resveratrol results in increased cell redox homeostasis] which results in decreased abundance of perhydroxyl radical (PMID 27159630)
- Resveratrol inhibits the reaction [Cadmium results in decreased cellular response to DNA damage stimulus] (PMID 26146868)
- Resveratrol affects inflammatory response (PMID 22925919)
- TRAF6 protein affects the reaction [Resveratrol affects inflammatory response] (PMID 22925919)
- Resveratrol results in increased natural killer cell activation, in Blood Platelets (PMID 23617069)
- Resveratrol affects negative regulation of apoptotic process (PMID 24894401)
- Resveratrol inhibits the reaction [IL1B protein affects negative regulation of cell population proliferation], in Chondrocytes, Cells, Cultured (PMID 24758933)
- MAP2K6 protein mutant form inhibits the reaction [[Pemetrexed co-treated with Resveratrol] affects negative regulation of DNA repair], in Lung, Cell Line, Tumor (PMID 23912706)
- Resveratrol affects negative regulation of inflammatory response (PMID 22936809)
- Resveratrol affects negative regulation of inflammatory response, in Bone and Bones (PMID 24758933)
- Resveratrol affects negative regulation of NF-kappaB transcription factor activity (PMID 24020126)
- Resveratrol affects negative regulation of NIK/NF-kappaB signaling (PMID 24020126)
- Resveratrol affects negative regulation of NIK/NF-kappaB signaling, in Endothelial Cells, Cells, Cultured (PMID 24513509)
- Resveratrol results in decreased platelet aggregation, in Blood Platelets (PMID 23617069)
- Resveratrol inhibits the reaction [IL1B protein affects positive regulation of apoptotic process], in Tendons, Cells, Cultured (PMID 22936809)
- [Resveratrol results in increased activity of SIRT1 protein] inhibits the reaction [TNF protein affects positive regulation of apoptotic process], in Adventitia, Aorta, Thoracic, Cells, Cultured (PMID 23479127)
- Resveratrol inhibits the reaction [[Oxygen deficiency co-treated with Glucose deficiency] affects positive regulation of apoptotic signaling pathway], in Brain, Neurons, Cells, Cultured (PMID 24840287)
- Resveratrol affects positive regulation of cAMP-dependent protein kinase activity (PMID 25108154)
- MAP2K6 protein mutant form inhibits the reaction [Pemetrexed promotes the reaction [Resveratrol affects positive regulation of cell death]], in Lung, Cell Line, Tumor (PMID 23912706)
- Resveratrol inhibits the reaction [AGT protein modified form affects positive regulation of cell migration], in Aorta, Thoracic, Myocytes, Smooth Muscle, Cells, Cultured (PMID 23428596)
- Resveratrol inhibits the reaction [AGT protein modified form affects positive regulation of cell population proliferation], in Aorta, Thoracic, Myocytes, Smooth Muscle, Cells, Cultured (PMID 23428596)
- Resveratrol inhibits the reaction [TNF protein affects positive regulation of cell population proliferation], in Epidermis, Keratinocytes, Cells, Cultured (PMID 23527233)
- Resveratrol inhibits the reaction [INS protein affects positive regulation of glucose import], in Muscle, Skeletal, Cells, Cultured (PMID 22898769)
- Resveratrol inhibits the reaction [IL1B protein affects positive regulation of I-kappaB kinase/NF-kappaB signaling], in Tendons, Cells, Cultured (PMID 22936809)
- [Resveratrol results in decreased activity of TLR4 protein] inhibits the reaction [IL1B protein affects positive regulation of inflammatory response], in Chondrocytes, Cells, Cultured (PMID 24758933)
- Resveratrol inhibits the reaction [IL1B protein affects positive regulation of interleukin-1 beta production], in Chondrocytes, Cells, Cultured (PMID 24758933)
- Resveratrol inhibits the reaction [TNF protein affects positive regulation of interleukin-1 beta production], in Synovial Membrane, Cells, Cultured (PMID 23328930)
- Resveratrol inhibits the reaction [IFNG protein affects positive regulation of interleukin-6 production], in Coronary Vessels, Myocytes, Smooth Muscle, Cells, Cultured (PMID 23661232)
- Resveratrol inhibits the reaction [IFNG protein affects positive regulation of interleukin-8 production], in Coronary Vessels, Myocytes, Smooth Muscle, Cells, Cultured (PMID 23661232)
- Resveratrol inhibits the reaction [IL1B protein affects positive regulation of NF-kappaB transcription factor activity], in Chondrocytes, Cells, Cultured (PMID 24758933)
- Resveratrol inhibits the reaction [TLR4 protein affects positive regulation of NF-kappaB transcription factor activity] (PMID 22925919)
- Resveratrol inhibits the reaction [TNF protein affects positive regulation of NF-kappaB transcription factor activity], in Lymphocytes, Cell Line (PMID 23251493)
- Resveratrol inhibits the reaction [TNF protein affects positive regulation of NF-kappaB transcription factor activity], in B-Lymphocytes, Cells, Cultured (PMID 23251493)
- TRAF6 protein affects the reaction [Resveratrol inhibits the reaction [TLR4 protein affects positive regulation of NF-kappaB transcription factor activity]] (PMID 22925919)
- Resveratrol inhibits the reaction [[Oxygen deficiency co-treated with Glucose deficiency] affects positive regulation of nitric oxide biosynthetic process], in Brain, Neurons, Cells, Cultured (PMID 24840287)
- Resveratrol results in increased positive regulation of nitric oxide biosynthetic process, in Endothelial Cells (PMID 25550561)
- MAP2K6 protein mutant form inhibits the reaction [Pemetrexed inhibits the reaction [Resveratrol affects positive regulation of p38MAPK cascade]], in Lung, Cell Line, Tumor (PMID 23912706)
- Resveratrol inhibits the reaction [IL1B protein affects positive regulation of phosphatidylinositol 3-kinase activity], in Tendons, Cells, Cultured (PMID 22936809)
- Resveratrol inhibits the reaction [IL1B protein affects positive regulation of phosphatidylinositol 3-kinase signaling], in Tendons, Cells, Cultured (PMID 22936809)
- Resveratrol inhibits the reaction [IL1B protein affects positive regulation of protein kinase B signaling], in Tendons, Cells, Cultured (PMID 22936809)
- Resveratrol inhibits the reaction [TNF protein affects positive regulation of protein kinase B signaling], in Synovial Membrane, Cells, Cultured (PMID 23328930)
- Resveratrol inhibits the reaction [IL1B protein affects positive regulation of toll-like receptor 4 signaling pathway], in Chondrocytes, Cells, Cultured (PMID 24758933)
- Resveratrol inhibits the reaction [IL1B protein affects positive regulation of tumor necrosis factor production], in Chondrocytes, Cells, Cultured (PMID 24758933)
- Resveratrol inhibits the reaction [IL10 protein affects positive regulation of tyrosine phosphorylation of STAT protein], in B-Lymphocytes, Cells, Cultured (PMID 23251493)
- Resveratrol inhibits the reaction [[TGFB1 protein co-treated with cobaltous chloride] affects positive regulation of vascular endothelial growth factor production], in Retinal Pigment Epithelium, Epithelial Cells, Cells, Cultured (PMID 24729934)
- Resveratrol inhibits the reaction [[TNF protein co-treated with IFNG protein co-treated with IL1B protein] affects positive regulation of vascular endothelial growth factor production], in Retinal Pigment Epithelium, Epithelial Cells, Cells, Cultured (PMID 24729934)
- Resveratrol inhibits the reaction [AGT protein modified form affects reactive oxygen species metabolic process], in Aorta, Thoracic, Myocytes, Smooth Muscle, Cells, Cultured (PMID 23428596)
- Resveratrol inhibits the reaction [IFNG protein results in increased regulation of chemokine (C-X-C motif) ligand 2 production], in Coronary Vessels, Myocytes, Smooth Muscle, Cells, Cultured (PMID 23661232)
- Resveratrol affects regulation of DNA-binding transcription factor activity (PMID 24911970)
- Resveratrol inhibits the reaction [IFNG protein affects regulation of ERK1 and ERK2 cascade], in Coronary Vessels, Myocytes, Smooth Muscle, Cells, Cultured (PMID 23661232)
- Resveratrol affects regulation of I-kappaB kinase/NF-kappaB signaling, in Brain, Neurons, Cells, Cultured (PMID 24840287)
- Resveratrol results in decreased stress-induced premature senescence, in Endothelial Cells, Cells, Cultured (PMID 24651677)
- [Resveratrol results in increased expression of SARM1] which results in decreased TRIF-dependent toll-like receptor signaling pathway (PMID 24478430)
